Disease: Juvenile myelomonocytic leukemia
KEGG disease H02541
Category: Cancer

Juvenile myelomonocytic leukemia (JMML) is a rare clonal hematopoietic disorder of early childhood with features characteristic of both myelodysplastic and myeloproliferative disorders. Recent studies have shown that abnormal proliferation is due to aberrant signal transduction resulting from mutations in components of the RAS-signaling pathway.

Genes:
- PTPN11 (protein tyrosine phosphatase non-receptor type 11)
- ARHGAP26 (Rho GTPase activating protein 26)
- CBL (Cbl proto-oncogene)
- NF1 (neurofibromin 1)
- NRAS (NRAS proto-oncogene, GTPase)
- KRAS (KRAS proto-oncogene, GTPase)

Pathways:
- MAPK signaling pathway (hsa04010)
- Ras signaling pathway (hsa04014)
- IGSF CAM signaling (hsa04517)

Networks:
- MAPK signaling (nt06526)
- IgSF CAM signaling (nt06546)

Parent group:
- Myelodysplastic/myeloproliferative neoplasms

Classification:
- Human diseases in ICD-11 classification > 02 Neoplasms > Neoplasms of haematopoietic or lymphoid tissues > Myelodysplastic and myeloproliferative neoplasms > 2A42  Juvenile myelomonocytic leukaemia
- Pathway-based classification of diseases > Signal transduction > nt06526  MAPK signaling
- Pathway-based classification of diseases > Cellular process > nt06546  IgSF CAM signaling

Cross-references:
- ICD-11: 2A42
- MeSH: D054429
- OMIM: 607785

References:
- Niemeyer CM. JMML genomics and decisions. Hematology Am Soc Hematol Educ Program 2018:307-312 (2018) doi:10.1182/asheducation-2018.1.307
- Proytcheva M. Juvenile myelomonocytic leukemia. Semin Diagn Pathol 28:298-303 (2011) doi:10.1053/j.semdp.2011.08.007
- Borkhardt A et al. The human GRAF gene is fused to MLL in a unique t(5;11)(q31;q23) and both alleles are disrupted in three cases of myelodysplastic syndrome/acute myeloid leukemia with a deletion 5q. Proc Natl Acad Sci U S A 97:9168-73 (2000) doi:10.1073/pnas.150079597
